Curated chemical-gene interactions, Comparative Toxicogenomics Database
Organism: Homo sapiens

The compound results in decreased activity of protein:
- CES1 (PMID 37716419)
- CYP2D6 (PMID 31707106)

The compound binds to protein:
- OPRM1 (PMID 27192616)

Interactions in context:
- [the compound results in decreased activity of CES1 protein] which results in decreased metabolism of Oseltamivir (PMID 37716419)

Effects on cell and tissue processes:
- the compound affects delayed rectifier potassium channel activity, in Myocytes, Cardiac (PMID 25535742)

Compound: paynantheine (MeSH C580857)
